The current working hypothesis of PBC development is illustrated
The Unfinished Business of Primary Biliary Cirrhosis. Carlo Selmi, et al. J Hepatol. ;49(3):451-460. PMC2555965, F1

The current working hypothesis of PBC development is illustrated. The primum movens of the proposed mechanisms is based on the peculiar apoptotic features of biliary epithelial cells (BEC). Secondary to a reduced glutathiolation (I), apoptotic BEC release an intact PDC-E2 (II) which also includes lipoic acid (III). Lipoic acid in turn becomes the ideal target for xenobiotic-induced modifications with 2-octynoic acid as the best candidate (IV) and with N. aromaticivorans possibly influencing this pathway (V). The modified or substituted lipoic acid residue is then uptaken by antigen presenting cells (VII) and is capable of breaking immune tolerance (VIII) in the presence of a permissive genetic background. Female predominance of PBC may be explained by major sex chromosome defects such as X monosomy (IX) or by the increased exposure to specific xenobiotics (X). Indeed, individual susceptibility may be based on on a direct putative impact of a specific set of genes on disease development or progression (XI), as suggested by association studies, or by epigenetic changes of sex (XII) or somatic (XIII) chromosomes that remain to be investigated. The ultimate result of a permissive genetic background and an undertermined environmental exposure is the development and perpetuation of the PBC liver injury (XIV).
